Regulon: Zur regulon
Species: Corynebacterium glutamicum ATCC 13032
Database: CollecTF
Regulator gene: Q8NNC4, Fur family transcriptional regulator

Repressed targets (4):
- aztB (NCgl0027), zinc ABC transporter permease AztB: site TAATGATAACGGTTATCATTT at NC_003450.3:29970-29990, Comparative genomics search, DNA-array expression analysis, EMSA, Motif-discovery, PSSM site search, qRT-PCR [RNA], Site directed mutagenesis, PMID 20055984
- CGL_RS13120 (NCgl2539), metal ABC transporter solute-binding protein: site TGTTGACATCCTTTTTCAATA at NC_003450.3:2796828-2796848, Comparative genomics search, DNA-array expression analysis, EMSA, Motif-discovery, PSSM site search, qRT-PCR [RNA], Site directed mutagenesis, PMID 20055984
- CGL_RS03455 (NCgl0662), GTP-binding protein: site TATTGAAAATGATTCCCAAAA at NC_003450.3:711619-711639, Comparative genomics search, DNA-array expression analysis, EMSA, Motif-discovery, PSSM site search, qRT-PCR [RNA], Site directed mutagenesis, PMID 20055984
- aztA (NCgl0028), zinc ABC transporter ATP-binding protein AztA: site AAATGATAACCGTTATCATTA at NC_003450.3:29970-29990, Comparative genomics search, DNA-array expression analysis, EMSA, Motif-discovery, PSSM site search, qRT-PCR [RNA], Site directed mutagenesis, PMID 20055984
